Pathway figure: Lincosamide Synthetase—A Unique Condensation System Combining Elements of Nonribosomal Peptide Synthetase and Mycothiol Metabolism
Paper: Lincosamide Synthetase—A Unique Condensation System Combining Elements of Nonribosomal Peptide Synthetase and Mycothiol Metabolism. Jiri Janata, et al. PLoS One. 2015;10(3):e0118850. PMC4351081, Fig 2

Caption: Gray background highlights the condensation step solved herein. Red—proteins with already proved functions, A—adenylation domain, CP—carrier protein, PPL—4-propyl-L-proline, MTL—methylthiolincosamide.
